formyl-CoA(4-) (Homo sapiens): relations recorded in Recon X
The pairs below are inferred automatically from reactions and complexes. Any citations are for those, not for the pair itself.

formyl-CoA(4-) is produced from 2-hydroxyphytanoyl-CoA(4-) [PMID 8144536, 10468558, 11356164, 11591435].
formyl-CoA(4-) is used to produce coenzyme A(4-) [PMID 11341778, 11591435]; formate [PMID 11341778, 11591435].
formyl-CoA(4-) reacts with pristanal [PMID 10468558].